Nicotine activity on chromaffin cells
Bos taurus pathway, WikiPathways WP3255
This pathway was inferred from Homo sapiens pathway WP1603 with a 100.0% conversion rate.
Classified as: chromaffin cell; nicotine drug pathway

Nicotine is an alkaloid found in tobacco plants. It is a substance that acts as a stimulant in humans and is one of the main factors responsible for tobacco dependence. When nicotine enters the body, it is distributed quickly through the bloodstream, and it can cross the blood-brain barrier to enter the central nervous system (CNS). It binds to two main types of nicotinic acetylcholine receptors: the ganglion type and the CNS type.

In chromaffin cells in the adrenal medulla, nicotine binds to the ganglion-type nicotinic acetylcholine receptor, which is composed of alpha 3 (CHRNA3) and beta 4 (CHRNB4) subunits. By binding to the receptors, nicotine causes cell depolarization and an influx of calcium through voltage dependent calcium channels. Calcium triggers the release of epinephrine from the chromaffin vesicles into the bloodstream, which leads to increased heart rate and blood pressure and elevation of blood glucose level.

Sources: PharmGKB:Nicotine in Chromaffin Cells, Wikipedia:Nicotine.

Interactions (the order is not curated; it follows the arrows of the diagram):
1. Ca²⁺ leads to Ca²⁺ (catalysed by (CACNA1G, CACNA1C))
2. Ca²⁺ leads to Epinephrine
3. Epinephrine leads to Epinephrine
4. Epinephrine leads to Increased heart rate Increased blood pressure Raise glucose level (dashed line)
5. Nicotine binds (CHRNB4, CHRNA3)
6. Na⁺ leads to Na⁺ (catalysed by (CHRNB4, CHRNA3))
7. Na⁺ leads to (CACNA1G, CACNA1C) (dashed line)
8. K⁺ leads to K⁺ (catalysed by (CHRNB4, CHRNA3))

Genes and proteins (4): CHRNB4, CACNA1G, CACNA1C, CHRNA3

Metabolites: Na⁺ (HMDB0000588), K⁺ (HMDB0000586), Nicotine (HMDB0001934), Ca²⁺ (HMDB0000464), Epinephrine (HMDB0000068)

Diagram labels: Bloodstream; Vesicle; Chromaffin cell